L-aspartic acid
Type: metabolite

Targets:
GluN1 [GRIN1] (agonist, non-selective; human)
GluN2A [GRIN2A] (agonist, non-selective; human; GluN2D = GluN2B > GluN2C = GluN2A)
GluN2B [GRIN2B] (agonist, non-selective; human; GluN2D = GluN2B > GluN2C = GluN2A)
GluN2C [GRIN2C] (agonist, non-selective; human; GluN2D = GluN2B > GluN2C = GluN2A)
GluN2D [GRIN2D] (agonist, non-selective; human; GluN2D = GluN2B > GluN2C = GluN2A)